Organism: Mus musculus
Source: miRTarBase
Content: experimentally tested microRNA to target interactions; genes are those of the organism named

Weak evidence from HITS-CLIP聽, PMID 24038734 (1):
Pxdn

microRNA: hsa-miR-6716-5p
